A compound

[Properties]
  Formula: C8H6Cl2O3
  Exact mass: 219.9694
  Mol weight: 221.03

[Classification]
  Pesticides > Pesticides > Herbicides > Benzoic acid herbicides

Name of this compound: Dicamba
KEGG compound C18597

[Cross-references]
  CAS: 1918-00-9
  PubChem: 124489271
  PDB-CCD: D3M[PDBj]
